Organism: Homo sapiens

Steps in order:

1. Binding
Reaction: CD80/CD86 [extracellular region] + CD28 dimer {form 2} [plasma membrane (integral to plasma membrane)] → CD28:CD80/CD86 [plasma membrane]
Where:
  CD80/CD86: any of CD86, CD80
  CD28 dimer {form 2} = complex of CD28, CD28
  CD28: any of CD28
  CD28:CD80/CD86 = complex of CD80/CD86, CD28 dimer {form 2}
References, PMID: 14647476, 17098202
Leads to: step 3, step 2

2. Phosphorylation reaction
Reaction: CD28 → CD28_pY {phosphorylated at 191}
Compartment: plasma membrane (integral to plasma membrane)
Catalyst: Lck [plasma membrane (extrinsic to internal side of plasma membrane)]
Where:
  CD28_pY: any of CD28
  Lck: any of LCK
References, PMID: 14647476, 7568038, 8673699
Leads to: step 4

3. Phosphorylation reaction
Reaction: CD28 → CD28_pY {phosphorylated at 191}
Compartment: plasma membrane (integral to plasma membrane)
Catalyst: Fyn [plasma membrane (extrinsic to internal side of plasma membrane)]
Where:
  Fyn: any of FYN
References, PMID: 14647476, 7568038, 8673699
Leads to: step 4

4. Binding
Reaction: PI3K {form 1} [cytosol] + CD28:CD80/CD86 [plasma membrane] → CD28:CD80/CD86:PI3K [plasma membrane]
Where:
  PI3K {form 1} = complex of p110, p85
  p110: any of PIK3CD, PIK3CB, PIK3CA
  p85: any of PIK3R1, PIK3R2
  CD28:CD80/CD86:PI3K = complex of CD28:CD80/CD86, PI3K {form 1}
References, PMID: 14647476, 17098202, 8673699, 11406365
Leads to: step 5

5. Phosphorylation reaction
Reaction: PIP2 → PIP3
Compartment: plasma membrane (intrinsic to internal side of plasmamembrane)
Catalyst: p110 [cytosol]
Where:
  PIP2 = 1-phosphatidyl-1D-myo-inositol 4,5-bisphosphate
  PIP3 = 1-phosphatidyl-1D-myo-inositol 3,4,5-trisphosphate
References, PMID: 17098202, 11406365
Leads to: step 7, step 6

6. Binding
Reaction: PIP3 [plasma membrane (intrinsic to internal side of plasmamembrane)] + PDK1 [cytosol] → PIP3:PDK1 {form 1} [plasma membrane]
Where:
  PDK1: family of Homo sapiens PDPK1; Caenorhabditis elegans pdk-1; Drosophila melanogaster Pdk1
  PIP3:PDK1 {form 1} = complex of PDK1, PIP3
References, PMID: 17098202, 11406365
Leads to: step 8

7. Binding
Reaction: Akt [cytosol] + PIP3 [plasma membrane (intrinsic to internal side of plasmamembrane)] → PIP3:Akt {form 1} [plasma membrane]
Where:
  Akt: family of Homo sapiens AKT1, AKT3, AKT2; Caenorhabditis elegans akt-1; Drosophila melanogaster Akt
  PIP3:Akt {form 1} = complex of PIP3, Akt
References, PMID: 17098202, 11406365
Leads to: step 8

8. Phosphorylation reaction
Reaction: Akt → Akt_p {phosphorylated at 308}
Compartment: plasma membrane (extrinsic to internal side of plasma membrane)
Catalyst: PDK1
Where:
  Akt_p: family of Homo sapiens AKT1, AKT3, AKT2; Caenorhabditis elegans akt-1; Drosophila melanogaster Akt
References, PMID: 11406365

Genes (14): AKT1, AKT2, AKT3, CD28, CD80, CD86, FYN, LCK, PDPK1, PIK3CA, PIK3CB, PIK3CD, PIK3R1, PIK3R2
Caenorhabditis elegans genes: akt-1, pdk-1
Drosophila melanogaster genes: Akt, Pdk1

These steps make up the pathway: CD28 signaling ( CD4 T cell receptor signaling )
INOH (Pathway Commons 12) P24

References, PMID: 14647476, 17098202, 11406365